MNXR131745: heme oxygenase (biliverdin-producing)

Reaction: 3 NADH (MNXM10) + 5 H(+) (MNXM1) + heme b (MNXM249) + 3 O2 (MNXM735438) = Fe(2+) (MNXM1370983) + biliverdin IXalpha (MNXM416) + CO (MNXM726637) + 3 NAD(+) (MNXM8) + 3 H2O (WATER)
Mass and charge balanced.
EC numbers: 1.14.14.18 (heme oxygenase (biliverdin-producing))

The same reaction in each source database:
- SABIO-RK 13093: 3 NADH + 3 O2 + Heme = 3 NAD+ + 3 H2O + Fe2+ + Carbon monoxide + Biliverdin
